MNXR200267: reaction in the MetaNetX namespace

Reaction: [CorL polyketide synthase] intermediate V = [CorL polyketide synthase] intermediate VI + H2O
Mass and charge balanced.
EC numbers: 4.2.1.ca

The same reaction in each source database:
- MetaCyc RXN-23761: [CorL polyketide synthase] intermediate V => [CorL polyketide synthase] intermediate VI + H2O
